Glycolysis in Treponema denticola (strain ATCC 35405 / DSM 14222 / CIP 103919 / JCM 8153 / KCTC 15104)

Class: Carbohydrate degradation

Sub-pathway: D-glyceraldehyde 3-phosphate and glycerone phosphate from D-glucose
Step 2 of 4: Glucose-6-phosphate isomerase, gene pgi (TDE_2573), UniProt Q73K18, EC 5.3.1.9
  alpha-D-glucose 6-phosphate = beta-D-fructose 6-phosphate [RHEA:11816]
  Location: Cytoplasm
  Function: Catalyzes the reversible isomerization of glucose-6-phosphate to fructose-6-phosphate.
  Evidence for the pathway: by sequence model
Step 4 of 4: Fructose-bisphosphate aldolase class 1, gene fda (TDE_0340), UniProt Q73QV3, EC 4.1.2.13
  beta-D-fructose 1,6-bisphosphate = D-glyceraldehyde 3-phosphate + dihydroxyacetone phosphate [RHEA:14729]
  Evidence for the pathway: by sequence model

Sub-pathway: D-glyceraldehyde 3-phosphate from glycerone phosphate
Step 1 of 1: Triosephosphate isomerase, gene tpiA (TDE_1236), UniProt Q73NB9, EC 5.3.1.1
  D-glyceraldehyde 3-phosphate = dihydroxyacetone phosphate [RHEA:18585]
  Location: Cytoplasm
  Evidence for the pathway: by sequence model

Sub-pathway: pyruvate from D-glyceraldehyde 3-phosphate
Step 2 of 5: Phosphoglycerate kinase, gene pgk (TDE_1715), UniProt P62421, EC 2.7.2.3
  (2R)-3-phosphoglycerate + ATP = (2R)-3-phospho-glyceroyl phosphate + ADP [RHEA:14801]
  Location: Cytoplasm
  Evidence for the pathway: by sequence model
Step 3 of 5: 2,3-bisphosphoglycerate-dependent phosphoglycerate mutase, gene gpmA (TDE_1697), UniProt Q73M14, EC 5.4.2.11
  (2R)-2-phosphoglycerate = (2R)-3-phosphoglycerate [RHEA:15901]
  Evidence for the pathway: by sequence model
Step 4 of 5: Enolase, gene eno (TDE_0949), UniProt Q73P50, EC 4.2.1.11
  (2R)-2-phosphoglycerate = phosphoenolpyruvate + H2O [RHEA:10164]
  Cofactors: Mg(2+)
  Location: Cytoplasm. Secreted. Cell surface
  Evidence for the pathway: by sequence model
